Pathway: chorismate biosynthesis
Organism: Rhodopseudomonas palustris (strain ATCC BAA-98 / CGA009)

Class: Metabolic intermediate biosynthesis

Sub-pathway: chorismate from D-erythrose 4-phosphate and phosphoenolpyruvate
Step 2 of 7: 3-dehydroquinate synthase, gene aroB (RPA0503), UniProt Q6NCG9, EC 4.2.3.4
  7-phospho-2-dehydro-3-deoxy-D-arabino-heptonate = 3-dehydroquinate + phosphate [RHEA:21968]
  Cofactors: Co(2+), Zn(2+), NAD(+)
  Location: Cytoplasm
  Evidence for the pathway: by sequence model
Step 3 of 7: 3-dehydroquinate dehydratase, gene aroQ (RPA2437), UniProt Q6N726, EC 4.2.1.10
  3-dehydroquinate = 3-dehydroshikimate + H2O [RHEA:21096]
  Function: Catalyzes a trans-dehydration via an enolate intermediate.
  Evidence for the pathway: by sequence model
Step 4 of 7: Shikimate dehydrogenase (NADP(+)), gene aroE (RPA4325), UniProt Q6N1S9, EC 1.1.1.25
  shikimate + NADP(+) = 3-dehydroshikimate + NADPH + H(+) [RHEA:17737]
  Evidence for the pathway: by sequence model
Step 5 of 7: Shikimate kinase, gene aroK (RPA0504), UniProt Q6NCG8, EC 2.7.1.71
  shikimate + ATP = 3-phosphoshikimate + ADP + H(+) [RHEA:13121]
  Cofactors: Mg(2+)
  Location: Cytoplasm
  Function: Catalyzes the specific phosphorylation of the 3-hydroxyl group of shikimic acid using ATP as a cosubstrate.
  Evidence for the pathway: by sequence model
Step 6 of 7: 3-phosphoshikimate 1-carboxyvinyltransferase, gene aroA (RPA0061), UniProt Q6NDP4, EC 2.5.1.19
  3-phosphoshikimate + phosphoenolpyruvate => 5-O-(1-carboxyvinyl)-3-phosphoshikimate + phosphate [RHEA:21256]
  Location: Cytoplasm
  Function: Catalyzes the transfer of the enolpyruvyl moiety of phosphoenolpyruvate (PEP) to the 5-hydroxyl of shikimate-3-phosphate (S3P) to produce enolpyruvyl shikimate-3-phosphate and inorganic phosphate.
  Evidence for the pathway: by sequence model
Step 7 of 7: Chorismate synthase, gene aroC (RPA1201), UniProt Q6NAI4, EC 4.2.3.5
  5-O-(1-carboxyvinyl)-3-phosphoshikimate = chorismate + phosphate [RHEA:21020]
  Cofactors: FMNH2
  Evidence for the pathway: by sequence model
